Ligand: Fas ligand (FASL / TNF superfamily member 6)
Organism: Homo sapiens

Receptors in cell-cell communication lists:
- FAS (Tumor necrosis factor receptor superfamily member 6): listed by Kirouac 2010